A tailoring enzyme of natural product biosynthesis.

Organism: Aspergillus nanangensis

Reaction 1: acetylation. Acetylation of an intermediate to produce nanangelenin F.
  C=CC(C)(C)N(O)c1ccccc1C(=O)N[C@H]1CC(=O)c2ccccc2NC1=O => C=CC(C)(C)N(OC(C)=O)c1ccccc1C(=O)N[C@H]1CC(=O)c2ccccc2NC1=O (Acetylation) [intermediate]
  reaction SMARTS: [#6:1]12-[#7:9]-[#6:11](=[#8:12])-[#6@@:10](-[#7:14]-[#6:15](=[#8:17])-[#6:16]3:[#6:21]:[#6:22]:[#6:20]:[#6:18]:[#6:19]:3-[#7:23](-[#8:25])-[#6:24](-[#6:28])(-[#6:27])-[#6:26]=[#6:29])-[#6:8]-[#6:7](=[#8:13])-[#6:5]:1:[#6:6]:[#6:4]:[#6:2]:[#6:3]:2>>[#6:1]12:[#6:3]:[#6:2]:[#6:4]:[#6:6]:[#6:5]:1-[#6:7](=[#8:13])-[#6:8]-[#6@:10](-[#7:14]-[#6:15](-[#6:16]1:[#6:19](-[#7:23](-[#6:24](-[#6:26]=[#6:29])(-[#6:28])-[#6:27])-[#8:25]-[#6](=[#8])-[#6]):[#6:18]:[#6:20]:[#6:22]:[#6:21]:1)=[#8:17])-[#6:11](=[#8:12])-[#7:9]-2
  evidence: Heterologous expression; doi:10.1021/jacs.0c01605

References: doi:10.1021/jacs.0c01605

The enzyme is NanB, Acetyltransferase (MITE MITE0000445; uniprot A0A6G9KH50, genpept QIQ51362.1).